Organism: Rhodobacterales
Source: RegPrecise 3
Regulator type: Transcription factor
Genomes: Silicibacter TM1040 (7 genes); Roseovarius nubinhibens ISM (4 genes); Silicibacter pomeroyi DSS-3 (8 genes); Roseobacter sp. MED193 (3 genes); Paracoccus denitrificans PD1222 (3 genes)
Most common sites: TTTTGGATACATTA, TTTTGGATACGTTA, TGATGTATCCGATA, ATATGTATACATTA, TTTTGGATACAAAA, TATCGGATACATCA

Regulated gene orthologs, most conserved first:
- hypR2 (Predicted regulator for proline and hydrohyproline utilization, GntR family): 5 of 5 genomes (TM1040_3324, ISM_08245, SPOA0261, MED193_09635, Pden_1183)
- hypD (1-pyrroline-4-hydroxy-2-carboxylate deaminase (EC 3.5.4.22) # predicted): 4 of 5 genomes (TM1040_3198, ISM_08255, SPOA0267, MED193_09625)
- hypY (Proline racemase /4-hydroxyproline epimerase (EC 5.1.1.8)): 4 of 5 genomes (TM1040_3201, ISM_08250, MED193_08463, Pden_1184)
- hypH (Ketoglutarate semialdehyde dehydrogenase (EC 1.2.1.26) # hydroxy-L-proline-inducible): 3 of 5 genomes (TM1040_3325, ISM_08240, SPOA0260)
- hypE (Proline racemase /4-hydroxyproline epimerase (EC 5.1.1.8)): 2 of 5 genomes (TM1040_3199, SPOA0266)
- hypO (D-amino acid dehydrogenase (EC 1.4.99.1) family protein in hydroxy-L-proline catabolic cluster): 2 of 5 genomes (TM1040_3200, SPOA0262)
- hypS (Putative L-lactate/Malate dehydrogenase): 1 of 5 genomes (TM1040_3323)
- COG4663 (TRAP-type C4-dicarboxylate transport system, periplasmic component): 1 of 5 genomes (SPOA0265)
- COG3090 (TRAP-type C4-dicarboxylate transport system, small permease component): 1 of 5 genomes (SPOA0264)
- COG4664 (TRAP-type C4-dicarboxylate transport system, large permease component): 1 of 5 genomes (SPOA0263)
- COG2423 (Predicted ornithine cyclodeaminase, mu-crystallin homolog): 1 of 5 genomes (Pden_1185)

Regulog: HypR2 - Rhodobacterales
Biological process: Proline and 4-hydrohyproline utilization
Effector: 4-hydroxyproline
Regulator family: GntR/Others
